Organism: Homo sapiens
Category: Metabolic

Compounds and other labels in the diagram
Porfimer

Pathway: Porfimer Drug Metabolism Pathway (SMP0145333, PW147001)